MNXR118220: reaction in the MetaNetX namespace

Reaction: L-methionine S-oxide + CO2 + succinate = 2-oxoglutarate + O2 + L-methionine
Mass and charge balanced.
Compounds:
- L-methionine S-oxide (MNXM1364200; chebi:17016), C5H11NO3S, charge 0, SMILES CS(=O)CC[C@H](N)C(=O)O
- CO2 (MNXM13; chebi:16526), CO2, charge 0, SMILES O=C=O
- succinate (MNXM25; chebi:30031), C4H4O4, charge -2, SMILES O=C([O-])CCC(=O)[O-]
- 2-oxoglutarate (MNXM1368744; chebi:16810), C5H4O5, charge -2, SMILES O=C([O-])CCC(=O)C(=O)[O-]
- O2 (MNXM735438; chebi:15379), O2, charge 0, SMILES O=O
- L-methionine (MNXM738804; chebi:57844), C5H11NO2S, charge 0, SMILES CSCC[C@H]([NH3+])C(=O)[O-]
EC numbers: 1.14.11

The same reaction in each source database:
- MetaCyc RXN-13638: L-methionine + 2-oxoglutarate + dioxygen => L-methionine S-oxide + succinate + CO2
- ModelSEED rxn45777: O2 + 2-Oxoglutarate + L-Methionine = CO2 + Succinate + L-Methionine S-oxide
